Curated chemical-gene interactions, Comparative Toxicogenomics Database
Organism: organism not stated

Interactions in context:
- the compound binds to and results in decreased activity of CXCR4 protein (PMID 21905730)

Compound: CTCE-9908 (MeSH C540323)
